Published model T_Maritima: genome-scale metabolic model of Thermotoga maritima MSB8

The model has 645 reactions, 565 metabolites and 479 genes. Metabolites by compartment: cytoplasm 492, extracellular 73.
The model file names no subsystems; reactions are grouped by the subsystem or pathway that their identifiers have in BiGG, VMH, KEGG or MetaCyc, so a group may be only a fragment of its pathway.

Subsystems (reactions, genes):
- Exchange and demand reactions: 78, 0
- Nucleotide Salvage Pathway: 60, 19
- Transport: 52, 105
- Cofactor and Prosthetic Group Biosynthesis: 44, 36
- Reactions with no subsystem: 37, 36
- Alternate Carbon Metabolism: 33, 32
- tRNA charging: 18, 21
- Arginine and proline metabolism: 17, 17
- Fatty acid synthesis: 16, 6
- Glycolysis / Gluconeogenesis: 16, 17
- Valine, leucine, and isoleucine metabolism: 15, 12
- Purine and Pyrimidine Biosynthesis: 14, 15
- Tyrosine, Tryptophan, and Phenylalanine Metabolism: 13, 14
- Mannan Metabolism: 13, 6
- Folate Metabolism: 11, 9
- Cell Envelope Biosynthesis: 11, 8
- Pentose phosphate pathway: 11, 12
- Transport, extracellular: 9, 6
- Citric Acid Cycle: 8, 13
- Threonine and Lysine Metabolism: 8, 8
- Glycerophospholipid metabolism: 7, 6
- Methionine Metabolism: 7, 6
- Energy Metabolism: 7, 24
- Histidine metabolism: 7, 7
- Alanine and Aspartate Metabolism: 6, 8
- Galactose metabolism: 6, 6
- Xylan Metabolism: 6, 6
- Cysteine Metabolism: 5, 6
- Peptidoglycan Metabolism: 5, 5
- Glucan Metabolism: 5, 6
- Intracellular demand: 4, 0
- Pyruvate metabolism: 4, 6
- Lysine biosynthesis: 4, 4
- Cellulose Metabolism: 4, 4
- Membrane Lipid Metabolism: 3, 4
- Methionine and cysteine metabolism: 3, 3
- Starch metabolism: 3, 2
- Pyrimidine metabolism: 3, 3
- Carbohydrate Metabolism: 3, 2
- Purine synthesis: 3, 3
- Glycine and Serine Metabolism: 3, 3
- Glutamate metabolism: 3, 7
- NAD Metabolism: 3, 4
- Methylglyoxal Metabolism: 2, 2
- Phenylalanine, tyrosine and tryptophan biosynthesis: 2, 2
- tRNA Metabolism: 2, 3
- Starch and sucrose metabolism: 2, 3
- Urea cycle/amino group metabolism: 2, 1
- Riboflavin metabolism: 2, 2
- Lipid Biosynthesis: 2, 0
- Glycine, serine, alanine, and threonine metabolism: 2, 2
- Butanoate metabolism: 2, 2
- Laminarine Metabolism: 2, 3
- Anaplerotic Reactions: 2, 3
- Mannitol Metabolism: 2, 1
- Amino Acid Metabolism: 2, 3
- Central Metabolism: 2, 5
- ATP-driven transport: 2, 8
- Glycolipid Synthesis: 2, 0
- Pyruvate Met: 1, 1
- Aminosugars metabolism: 1, 1
- Thiamine metabolism: 1, 1
- IMP Biosynthesis: 1, 2
- Respiration: 1, 8
- Biotin metabolism: 1, 1
- Glyoxylate and dicarboxylate metabolism: 1, 3
- Folate biosynthesis: 1, 0
- Fructose and mannose metabolism: 1, 1
- Nitrogen metabolism: 1, 1
- Glycogen Metabolism: 1, 1
- Amino acids and related molecules: 1, 1
- Inositol phosphate metabolism: 1, 1
- Vitamin B2 metabolism: 1, 2
- TCA cycle: 1, 0
- Propanoate metabolism: 1, 2
- Peptidoglycan biosynthesis: 1, 0
- Tetrahydrobiopterin: 1, 1
- COA SYNTHESIS: 1, 1
- Raffinose Metabolism: 1, 1
- Alanine, aspartate and glutamate metabolism: 1, 1
- SUC transport: 1, 0
- Oxidative Phosphorylation: 1, 2
- Aminosugar metabolism: 1, 1
- Nucleotide interconversion: 1, 1

Biomass reaction Biomass Thermotoga - values taken from iJR904: 0.05 5-Methyltetrahydrofolate + 0.003495 Thermotoga maritima glycolipid 1 + 0.003495 Thermotoga maritima glycolipid 2 + 5e-05 Acetyl-CoA + 0.488 L-Alanine + 0.001 AMP + 0.281 L-Arginine + 0.458 L-Aspartate + 45.7318 ATP + 6e-06 Coenzyme A + 0.126 CTP + 0.087 L-Cysteine + 0.0247 dATP + 0.0254 dCTP + 0.0254 dGTP + 0.001398 13,14-Dimethyloctacosanedioic acid ACP (C30:0 ACP) + 0.001398 15,16-Dimethyltriacontanedioic acid ACP (C32:0 ACP) + 0.0247 dTTP + 1e-05 Flavin adenine dinucleotide oxidized + 0.25 L-Glutamine + 0.25 L-Glutamate + 0.582 Glycine + 0.154 Glycogen + 0.203 GTP + 45.5608 H2O + 0.09 L-Histidine + 0.276 L-Isoleucine + 0.428 L-Leucine + 0.326 L-Lysine + 0.146 L-Methionine + 0.00215 Nicotinamide adenine dinucleotide + 5e-05 Nicotinamide adenine dinucleotide - reduced + 0.00013 Nicotinamide adenine dinucleotide phosphate + 0.0004 Nicotinamide adenine dinucleotide phosphate - reduced + 0.001398 1,2-dihexadecanoyl-sn-glycerol 3-phosphate + 0.0276 Peptidoglycan subunit of Thermotoga maritima + 0.001398 Phosphatidylglycerophosphate (dihexadecanoyl, n-C16:0) + 0.176 L-Phenylalanine + 0.21 L-Proline + 0.035 Putrescine + 0.205 L-Serine + 0.007 Spermidine + 3e-06 Succinyl-CoA + 0.241 L-Threonine + 0.054 L-Tryptophan + 0.131 L-Tyrosine + 0.001398 Undecaprenyl diphosphate + 0.136 UTP + 0.402 L-Valine => 45.5608 ADP + 45.5603 H+ + 45.5628 Phosphate + 0.7302 Diphosphate